Pathway: glycogen biosynthesis
Organism: Lactiplantibacillus plantarum (strain ATCC BAA-793 / NCIMB 8826 / WCFS1) (Lactobacillus plantarum)

Class: Glycan biosynthesis

Member: Glycogen synthase, gene glgA (lp_0023), UniProt Q890I8, EC 2.4.1.21
  [(1->4)-alpha-D-glucosyl](n) + ADP-alpha-D-glucose = [(1->4)-alpha-D-glucosyl](n+1) + ADP + H(+) [RHEA:18189]
  Evidence for the pathway: by sequence model
Member: 1,4-alpha-glucan branching enzyme GlgB, gene glgB (lp_0020), UniProt Q890J1, EC 2.4.1.18
  Transfers a segment of a (1->4)-alpha-D-glucan chain to a primary hydroxy group in a similar glucan chain.
  Evidence for the pathway: by sequence model
Member: Glucose-1-phosphate adenylyltransferase, gene glgC (lp_0021), UniProt Q890J0, EC 2.7.7.27
  alpha-D-glucose 1-phosphate + ATP + H(+) = ADP-alpha-D-glucose + diphosphate [RHEA:12120]
  Evidence for the pathway: by sequence model
